Organism: Mycobacterium bovis (strain BCG / Tokyo 172 / ATCC 35737 / TMC 1019)

Member: Fructose-1,6-bisphosphatase class 2, gene glpX (JTY_1132), UniProt C1AM93, EC 3.1.3.11
  beta-D-fructose 1,6-bisphosphate + H2O = beta-D-fructose 6-phosphate + phosphate [RHEA:11064]
  Cofactors: Mn(2+)
  Location: Cytoplasm
  Function: Catalyzes the hydrolysis of fructose 1,6-bisphosphate to fructose 6-phosphate.
Member: Phosphoenolpyruvate carboxykinase [GTP], gene pckG (JTY_0217), UniProt C1AJN6, EC 4.1.1.32
  oxaloacetate + GTP = phosphoenolpyruvate + GDP + CO2 [RHEA:10388]
  Cofactors: Mn(2+)
  Location: Cytoplasm
  Function: Catalyzes the conversion of oxaloacetate (OAA) to phosphoenolpyruvate (PEP), the rate-limiting step in the metabolic pathway that produces glucose from lactate and other precursors derived from the citric acid cycle.
  Evidence for the pathway: by sequence model
Member: Glucose-6-phosphate isomerase, gene pgi (JTY_0970), UniProt C1ALT2, EC 5.3.1.9
  alpha-D-glucose 6-phosphate = beta-D-fructose 6-phosphate [RHEA:11816]
  Location: Cytoplasm
  Function: Catalyzes the reversible isomerization of glucose-6-phosphate to fructose-6-phosphate.
  Evidence for the pathway: by sequence model

Pathway: gluconeogenesis (carbohydrate biosynthesis) in Mycobacterium bovis (strain BCG / Tokyo 172 / ATCC 35737 / TMC 1019).
